Organism: Homo sapiens
Source: UniProt tissue, tissue

Members (3):
1. MEST, SLC16A1, SLC16A7

Category: Blood lymphocytes